Automatic matches of the figure's words to Homo sapiens gene names (unchecked): TSC1, TSC2, ERBB2, EGF, JUN, FOS

Caption: Mechanism of action of combined treatment afatinib–metformin. In the EGFR mutant LC cell lines (H1975 and HCC827), afatinib exerts its basal inhibitory effects over the EGFR pathway, decreasing both processes, glycolysis, and EMT transition. Furthermore, this inhibition can be exacerbated with the complementary effect of metformin through AMPK stimulation and subsequent P70S6K inhibition coupled with a decrease in protein synthesis. On the other hand, the A549 cell line (EGFR wild-type) showed stimulation of the EGFR pathway associated with afatinib treatment as a single drug, however, with complementary metformin treatment, the combination can counteract the pathway activation caused by afatinib, decreasing protein synthesis, glycolytic phenotype, and EMT; also, our results suggest a sensitization of this cell line to afatinib treatment when metformin is added, acting synergistically in cytotoxic induction.
Paper: Metformin Enhances TKI-Afatinib Cytotoxic Effect, Causing Downregulation of Glycolysis, Epithelial–Mesenchymal Transition, and EGFR-Signaling Pathway Activation in Lung Cancer Cells. Pedro Barrios-Bernal, et al. Pharmaceuticals (Basel). 2022 Mar;15(3):381. PMC8955777, F8
Pathway figure: Metformin Enhances TKI-Afatinib Cytotoxic Effect, Causing Downregulation of Glycolysis, Epithelial–Mesenchymal Transition, and EGFR-Signaling Pathway Activation in Lung Cancer Cells
